Pathway: L-leucine biosynthesis
Organism: Shewanella amazonensis (strain ATCC BAA-1098 / SB2B)

Class: Amino-acid biosynthesis

Sub-pathway: L-leucine from 3-methyl-2-oxobutanoate
Step 1 of 4: 2-isopropylmalate synthase, gene leuA (Sama_0335), UniProt A1S2E0, EC 2.3.3.13
  3-methyl-2-oxobutanoate + acetyl-CoA + H2O = (2S)-2-isopropylmalate + CoA + H(+) [RHEA:21524]
  Cofactors: Mn(2+)
  Location: Cytoplasm
  Function: Catalyzes the condensation of the acetyl group of acetyl-CoA with 3-methyl-2-oxobutanoate (2-ketoisovalerate) to form 3-carboxy-3-hydroxy-4-methylpentanoate (2-isopropylmalate).
  Evidence for the pathway: by sequence model
Step 2 of 4: 3-isopropylmalate dehydratase large subunit, gene leuC (Sama_0337), UniProt A1S2E2, EC 4.2.1.33
  (2R,3S)-3-isopropylmalate = (2S)-2-isopropylmalate [RHEA:32287]
  Cofactors: [4Fe-4S] cluster
  Function: Catalyzes the isomerization between 2-isopropylmalate and 3-isopropylmalate, via the formation of 2-isopropylmaleate.
  Evidence for the pathway: by sequence model
Step 2 of 4: 3-isopropylmalate dehydratase small subunit, gene leuD (Sama_0338), UniProt A1S2E3, EC 4.2.1.33
  (2R,3S)-3-isopropylmalate = (2S)-2-isopropylmalate [RHEA:32287]
  Evidence for the pathway: by sequence model
